Reaction: H(+) + 3,4,6-trihydroxy-cis-cinnamate = esculetin + H2O
Mass and charge balanced.
Compounds:
- H(+) (MNXM1; mnx:PROTON), H, charge 1, SMILES [H+]
- 3,4,6-trihydroxy-cis-cinnamate (MNXM481963; seedM:cpd25046), C9H7O5, charge -1, SMILES O=C([O-])/C=C\C1=CC(O)=C(O)C=C1O
- esculetin (MNXM8593; chebi:490095), C9H6O4, charge 0, SMILES O=C1C=CC2=CC(O)=C(O)C=C2O1
- H2O (WATER; mnx:WATER), H2O, charge 0, SMILES [H]O[H]

The same reaction in each source database:
- ModelSEED: H+ + 3,4,6-trihydroxy-cis-cinnamate = H2O + Esculetin

Names: RXN-8335.c; RXN-8335; rxn1347_x; rxn1347_m

Source identifiers: ModelSEED rxn24825, ModelSEED rxn33679, ModelSEED rxn33682
MetaNetX MNXR177183
